Pathway figure: Proteasome Inhibitors and Their Pharmacokinetics, Pharmacodynamics, and Metabolism
Paper: Proteasome Inhibitors and Their Pharmacokinetics, Pharmacodynamics, and Metabolism. Jinhai Wang, et al. Int J Mol Sci. 2021 Nov;22(21):11595. PMC8583966, SF5

Caption: Metabolic pathway of KZR-616 by mEH.
